INTS10 (integrator complex subunit 10)
Signalling relations curated in SPIKE. Organism: Homo sapiens.

Upstream: MYC activates (+) INTS10 by transcription regulation. MYC putative target genes [Zeller 2006, PMID 17093053]
Interacts with: ZHX2 (Y2H) [PMID 12620389]